LncRNA TCONS_00211357, which is predicted to target several NFKB pathway-related genes such as TRIM38 (NFKB activator) and NFKBID (NFKB inhibitor), may act as a key regulator of the NFKB pathway in immune response to E
Review on Long Non-Coding RNAs as Biomarkers and Potentially Therapeutic Targets for Bacterial Infections. Liqin Shi, et al. Curr Issues Mol Biol. 2024 Jul;46(7). PMC11276060, F5

LncRNA TCONS_00211357, which is predicted to target several NF-κB pathway-related genes such as TRIM38 (NF-κB activator) and NFKBID (NF-κB inhibitor), may act as a key regulator of the NF-κB pathway in immune response to E. coli F17 infection. Targeting signaling pathways of E. coli and S. aureus maternal genes have similar functions and provide a basis for screening effective therapeutic agents through lncRNA-miRNA-mRNA interactions networks. The detection of serum lncRNA n335659 may have potential for monitoring the effect of tuberculosis treatment. LncRNA SNHG3 may regulate the expression of PKM2 through binding to miR-139-5P competitively, and thus regulate CRPC development and enzalutamide resistance. E. coli: Escherichia coli; S. aureus: Staphylococcus aureus; ceRNAs: competitive endogenous RNAs; lncRNA: long non-coding RNA; miRNA: microRNA; M. tuberculosis: Mycobacterium tuberculosis; DS-TB: drug-sensitive tuberculosis; MDR-TB: multidrug-resistant tuberculosis; PKM2: pyruvate kinase isozyme typeM2; CRPC: castration-resistant prostate cancer

Candidate Homo sapiens genes, from OCR of the figure and alias matching: MTCO2P12, NFKB1, NFKBID, NOTCH1, NOTCH2, NOTCH3, NOTCH4, PSMA1, PSMA2, PSMA3, PSMA4, PSMA5, PSMA6, PSMA7, PSMA8, PSMB1, PSMB10, PSMB2, PSMB3, PSMB4, PSMB5, PSMB6, PSMB7, PSMB8, PSMB9, PSMC1, PSMC2, PSMC3, PSMC4, PSMC5, PSMC6, PSMD1, PSMD10, PSMD11, PSMD12, PSMD13, PSMD14, PSMD2, PSMD3, PSMD4, PSMD5, PSMD6, PSMD7, PSMD8, PSMD9, PSME1, PSME2, PSME3, PSMF1, SEM1, USP5, SNHG3, PKM, PKLR, CYTOR
